Research progress on the hedgehog signalling pathway in regulating bone formation and homeostasis
Research progress on the hedgehog signalling pathway in regulating bone formation and homeostasis. Huan Zhou, et al. Cell Prolif. 2022 Jan;55(1):e13162. PMC8780935, F1

A simplified display of the Hh signalling pathway. In the presence of the Hh protein, the combination of Hh and Ptch abolishes the suppressive effects on Smo delivered by Ptch; then, Hh signalling is activated and the Hh signals are transducted into cells. After that, transcription factors Glis family are dissociated from a suppressive complex containing Sufu and further activated. Subsequently, the Hh signalling downstream target genes that contribute to certain cellular activities are modulated. Hh, hedgehog; Ptch, patched receptor; Smo, smoothened receptor; Gli, glioma‐associated oncogene; Sufu, suppressor of fused
